Relations of Homo sapiens FGF14 in Comparative Toxicogenomics Database, through Pathway Commons
Pathway Commons computed the links between genes from records about chemicals. Many just mean that two genes share a chemical or a treatment in the cited papers.

FGF14 has its expression controlled by NOG [PMID 27188386].
FGF14 is affected by 4,4'-sulfonyldiphenol [PMID 31601247]; Aflatoxin B2 alpha [PMID 30157460]; Arsenic Trioxide [PMID 26705709]; N(alpha)-methyl-L-tryptophan [PMID 31054353]; O-methyleugenol [PMID 32234424]; Securinine [PMID 32662633]; aflatoxin B1 [PMID 27153756, 30157460]; benzo[a]pyrene [PMID 27901495, 30157460, 32234424]; benzo[e]pyrene [PMID 30157460]; bis(2-ethylhexyl) phthalate [PMID 31163220]; bisphenol A [PMID 31601247]; cyclosporin A [PMID 27989131]; dorsomorphin [PMID 27188386]; lead(0) [PMID 28903495]; methapyrilene [PMID 30157460]; nickel atom [PMID 25583101]; phenylmercury acetate [PMID 26272509, 27188386]; rotenone [PMID 29428530]; valproic acid [PMID 25979313, 28001369, 29154799].